T0901317
Mus musculus, Comparative Toxicogenomics Database, MeSH C423915

T0901317 results in increased expression of mRNA:
- Cyp4a10, Cyp4a14, Fasn, Fdps, Gpam, Idi1, Nsdhl, Rbm3, Sigmar1, St3gal5, Strn3, Sult1d1 (PMID 15302862)
- Acaca, Acacb, Acly, Elovl6, Me1, Ppara, Scd1, Scd2 (PMID 23063693)
- Mlxipl, Pnpla3, Thrsp (PMID 23333450)
- Abca1, Nr1h3 (PMID 22240665)
- Abcg5, Hmgcr (PMID 23146569)
- Fas, Srebf1 (PMID 16489205)
- Abcg1 (PMID 16024918)
- Aldh1a2 (PMID 16763553)
- Cyp7a1 (PMID 23591747)
- Il5 (PMID 23150660)
- Star (PMID 23362264)

T0901317 results in decreased expression of mRNA:
- Ces3a, Creld2, Ghr, Gstp2, Hba-a1, Hbb-b1, Hsd3b2, Hspa5, Inhbc, Lifr, Mbl1, Msrb1, Mug2, Orm1, Saa4, Trp53inp2, Tsc22d1, Ttr (PMID 15302862)

T0901317 results in increased activity of protein:
- Nr1h2, Nr1h3 (PMID 27026705)
- Nfe2l2 (PMID 30114225)
- Nr1i2 (PMID 23899473)
- Nr1i3 (PMID 22024132)

T0901317 results in increased expression of protein:
- Abca1 (PMID 22240665)
- Mrc1 (PMID 32853627)
- Srebf1 (PMID 16763553)
- Star (PMID 23362264)

T0901317 results in decreased activity of protein:
- Nr1i3 (PMID 23665929)
- Stat5b (PMID 30114225)

Interactions in context:
- 3-aminobenzamide promotes the reaction [Alitretinoin promotes the reaction [T0901317 results in increased expression of ABCA1 mRNA]] (PMID 27026705)
- 3-aminobenzamide promotes the reaction [T0901317 results in increased expression of ABCA1 mRNA] (PMID 27026705)
- Alitretinoin promotes the reaction [T0901317 results in increased expression of ABCA1 mRNA] (PMID 27026705)
- Alitretinoin promotes the reaction [T0901317 results in increased expression of ABCA1 protein] (PMID 27026705)
- Lipopolysaccharides inhibits the reaction [T0901317 results in increased expression of ABCA1 mRNA] (PMID 22240665)
- PARP1 protein inhibits the reaction [T0901317 results in increased expression of ABCA1 mRNA] (PMID 27026705)
- T0901317 inhibits the reaction [Paraquat results in decreased expression of ABCA1 protein] (PMID 28480221)
- T0901317 promotes the reaction [Alitretinoin results in increased expression of ABCA1 mRNA] (PMID 27026705)
- T0901317 promotes the reaction [PARP1 protein binds to ABCA1 promoter] (PMID 27026705)
- Lipopolysaccharides inhibits the reaction [T0901317 results in increased expression of ABCG1 mRNA] (PMID 22240665)
- [T0901317 co-treated with Alitretinoin] results in increased expression of ABCG1 mRNA (PMID 16024918)
- T0901317 promotes the reaction [PARP1 protein binds to ABCG1 promoter] (PMID 27026705)
- NR1H2 gene mutant form inhibits the reaction [T0901317 results in increased expression of ACACA mRNA] (PMID 23063693, 23333450)
- NR1H3 gene mutant form inhibits the reaction [T0901317 results in increased expression of ACACA mRNA] (PMID 23063693, 23333450)
- [T0901317 co-treated with Resveratrol] results in increased phosphorylation of ACACA protein (PMID 23591747)
- NR1H2 gene mutant form inhibits the reaction [T0901317 results in increased expression of ACACB mRNA] (PMID 23063693)
- NR1H3 gene mutant form inhibits the reaction [T0901317 results in increased expression of ACACB mRNA] (PMID 23063693)
- NR1H2 gene mutant form inhibits the reaction [T0901317 results in increased expression of ACLY mRNA] (PMID 23063693, 23333450)
- NR1H3 gene mutant form inhibits the reaction [T0901317 results in increased expression of ACLY mRNA] (PMID 23063693, 23333450)
- T0901317 promotes the reaction [SREBF1 protein binds to ALDH1A1 promoter] (PMID 16763553)
- T0901317 promotes the reaction [SREBF1 protein binds to ALDH1A2 promoter] (PMID 16763553)
- [T0901317 co-treated with APOA1 protein] results in increased secretion of Cholesterol (PMID 20083572)
- T0901317 promotes the reaction [[Bucladesine co-treated with APOA1 protein] results in increased secretion of Cholesterol] (PMID 20083572)
- 24-diamino-5-phenylthiazole inhibits the reaction [T0901317 promotes the reaction [[APOE gene mutant form results in increased susceptibility to Dietary Fats] which results in increased abundance of Cholesterol]] (PMID 32853627)
- 24-diamino-5-phenylthiazole inhibits the reaction [T0901317 promotes the reaction [[APOE gene mutant form results in increased susceptibility to Dietary Fats] which results in increased abundance of Triglycerides]] (PMID 32853627)
- T0901317 inhibits the reaction [[APOE gene mutant form results in increased susceptibility to Dietary Fats] which results in increased phosphorylation of RELA protein] (PMID 32853627)
- T0901317 promotes the reaction [[APOE gene mutant form results in increased susceptibility to Dietary Fats] which results in increased abundance of Cholesterol] (PMID 32853627)
- T0901317 promotes the reaction [[APOE gene mutant form results in increased susceptibility to Dietary Fats] which results in increased abundance of Triglycerides] (PMID 32853627)
- T0901317 inhibits the reaction [Paraquat results in increased expression of BAX protein] (PMID 28480221)
- T0901317 inhibits the reaction [Paraquat results in decreased expression of BCL2 protein] (PMID 28480221)
- T0901317 inhibits the reaction [Paraquat results in decreased activity of CAT protein] (PMID 28480221)
- NR1H2 gene mutant form inhibits the reaction [T0901317 results in increased expression of ELOVL6 mRNA] (PMID 23063693, 23333450)
- NR1H3 gene mutant form inhibits the reaction [T0901317 results in increased expression of ELOVL6 mRNA] (PMID 23063693, 23333450)
- NR1H2 gene mutant form inhibits the reaction [T0901317 results in increased expression of FASN mRNA] (PMID 23063693, 23333450)
- NR1H3 gene mutant form inhibits the reaction [T0901317 results in increased expression of FASN mRNA] (PMID 23063693, 23333450)
- [T0901317 co-treated with Resveratrol] results in decreased expression of G6PC1 mRNA (PMID 23591747)
- T0901317 inhibits the reaction [[Tetradecanoylphorbol Acetate co-treated with Ionomycin] results in increased expression of IL17A mRNA] (PMID 22289359, 25583575)
- T0901317 inhibits the reaction [Paraquat results in increased expression of IL1B protein] (PMID 28480221)
- T0901317 inhibits the reaction [Cycloheximide results in decreased expression of IL5 protein] (PMID 23150660)
- T0901317 results in decreased ubiquitination of and results in increased stability of IL5 protein (PMID 23150660)
- T0901317 results in increased expression of and results in increased secretion of IL5 protein (PMID 23150660)
- LIPE protein promotes the reaction [T0901317 results in increased expression of STAR mRNA] (PMID 23362264)
- LIPE protein promotes the reaction [T0901317 results in increased expression of STAR protein] (PMID 23362264)
- T0901317 promotes the reaction [LIPE protein results in increased expression of SREBF1 mRNA] (PMID 23362264)
- NR1H2 gene mutant form inhibits the reaction [T0901317 results in increased expression of ME1 mRNA] (PMID 23063693, 23333450)
- NR1H3 gene mutant form inhibits the reaction [T0901317 results in increased expression of ME1 mRNA] (PMID 23063693, 23333450)
- T0901317 inhibits the reaction [Paraquat results in increased activity of MPO protein] (PMID 28480221)
- T0901317 inhibits the reaction [Paraquat results in decreased expression of NFKBIA protein] (PMID 28480221)
- NR1H2 gene mutant form inhibits the reaction [T0901317 results in increased expression of PNPLA3 mRNA] (PMID 23333450)
- NR1H2 gene mutant form inhibits the reaction [T0901317 results in increased expression of SCD1 mRNA] (PMID 23063693, 23333450)
- NR1H2 gene mutant form inhibits the reaction [T0901317 results in increased expression of SCD2 mRNA] (PMID 23063693)
- NR1H2 gene mutant form inhibits the reaction [T0901317 results in increased expression of THRSP mRNA] (PMID 23333450)
- T0901317 binds to and results in increased activity of NR1H2 protein (PMID 16731579, 22289359)
- NR1H3 gene mutant form inhibits the reaction [T0901317 results in increased expression of PNPLA3 mRNA] (PMID 23333450)
- NR1H3 gene mutant form inhibits the reaction [T0901317 results in increased expression of SCD1 mRNA] (PMID 23063693, 23333450)
- NR1H3 gene mutant form inhibits the reaction [T0901317 results in increased expression of SCD2 mRNA] (PMID 23063693)
- NR1H3 gene mutant form inhibits the reaction [T0901317 results in increased expression of THRSP mRNA] (PMID 23333450)
- T0901317 binds to and results in increased activity of NR1H3 protein (PMID 17256725, 22289359)
- T0901317 promotes the reaction [PARP1 protein binds to SREBF1 promoter] (PMID 27026705)
- Resveratrol promotes the reaction [T0901317 results in decreased expression of PCK1 mRNA] (PMID 23591747)
- [24-diamino-5-phenylthiazole co-treated with T0901317] results in increased expression of PPARA protein (PMID 32853627)
- T0901317 inhibits the reaction [Paraquat results in increased expression of RELA protein] (PMID 28480221)
- T0901317 binds to and results in decreased activity of RORA protein (PMID 22289359)
- [T0901317 co-treated with Alitretinoin] results in increased expression of SMAD3 protein (PMID 17194744)
- Resveratrol inhibits the reaction [T0901317 results in increased expression of SREBF1 protein] (PMID 23651738)
- Bucladesine promotes the reaction [LG 100268 promotes the reaction [T0901317 results in increased expression of STAR mRNA]] (PMID 23362264)
- Bucladesine promotes the reaction [LG 100268 promotes the reaction [[T0901317 results in increased expression of STAR mRNA] which results in increased abundance of Progesterone]] (PMID 23362264)
- Bucladesine promotes the reaction [LG 100268 promotes the reaction [[T0901317 results in increased expression of STAR protein] which results in increased abundance of Progesterone]] (PMID 23362264)
- Bucladesine promotes the reaction [T0901317 promotes the reaction [LG 100268 results in increased expression of STAR mRNA]] (PMID 23362264)
- Bucladesine promotes the reaction [T0901317 promotes the reaction [[LG 100268 results in increased expression of STAR mRNA] which results in increased abundance of Progesterone]] (PMID 23362264)
- Bucladesine promotes the reaction [T0901317 promotes the reaction [[LG 100268 results in increased expression of STAR protein] which results in increased abundance of Progesterone]] (PMID 23362264)
- Budesonide promotes the reaction [LG 100268 promotes the reaction [T0901317 results in increased expression of STAR mRNA]] (PMID 23362264)
- Budesonide promotes the reaction [LG 100268 promotes the reaction [T0901317 results in increased expression of STAR protein]] (PMID 23362264)
- Budesonide promotes the reaction [T0901317 promotes the reaction [LG 100268 results in increased expression of STAR protein]] (PMID 23362264)
- LG 100268 promotes the reaction [T0901317 results in increased expression of STAR mRNA] (PMID 23362264)
- LG 100268 promotes the reaction [[T0901317 results in increased expression of STAR mRNA] which results in increased abundance of Progesterone] (PMID 23362264)
- LG 100268 promotes the reaction [T0901317 results in increased expression of STAR protein] (PMID 23362264)
- [T0901317 co-treated with LG 100268] promotes the reaction [Bucladesine results in increased phosphorylation of STAR protein] (PMID 23362264)
- [[T0901317 co-treated with LG 100268] promotes the reaction [Bucladesine results in increased phosphorylation of STAR protein]] which results in increased abundance of Progesterone (PMID 23362264)
- T0901317 promotes the reaction [LG 100268 results in increased expression of STAR mRNA] (PMID 23362264)
- T0901317 promotes the reaction [[LG 100268 results in increased expression of STAR mRNA] which results in increased abundance of Progesterone] (PMID 23362264)
- T0901317 promotes the reaction [LG 100268 results in increased expression of STAR protein] (PMID 23362264)
- [T0901317 results in increased expression of STAR mRNA] which results in increased abundance of Progesterone (PMID 23362264)
- [T0901317 results in increased expression of STAR protein] which results in increased abundance of Progesterone (PMID 23362264)
- T0901317 inhibits the reaction [Paraquat results in increased expression of TNF protein] (PMID 28480221)

Effects on cell and tissue processes:
- [T0901317 co-treated with Alitretinoin] results in increased apoptotic process, in Insulin-Secreting Cells, Cell Line (PMID 17194744)
- T0901317 inhibits the reaction [Paraquat results in increased apoptotic process], in Lung (PMID 28480221)
- T0901317 promotes the reaction [Fatty Acids, Nonesterified results in increased apoptotic process], in Insulin-Secreting Cells, Cell Line (PMID 17194744)
- [T0901317 co-treated with Alitretinoin] results in decreased cell cycle, in Insulin-Secreting Cells, Cell Line (PMID 17194744)
- [T0901317 co-treated with Alitretinoin] results in decreased cell population proliferation, in Insulin-Secreting Cells, Cell Line (PMID 17194744)
- T0901317 inhibits the reaction [[[Dexamethasone co-treated with 1-Methyl-3-isobutylxanthine co-treated with INS1 protein] affects cellular lipid metabolic process] which results in increased abundance of Lipids], in Skull, Bone Marrow, Stromal Cells, Cell Line (PMID 34323617)
- T0901317 affects cholesterol homeostasis, in Plasma (PMID 23146569)
- T0901317 inhibits the reaction [Paraquat results in decreased glutathione transferase activity], in Lung (PMID 28480221)
- T0901317 inhibits the reaction [Paraquat results in increased lipid catabolic process], in Lung (PMID 28480221)
- 24-diamino-5-phenylthiazole inhibits the reaction [T0901317 promotes the reaction [[APOE gene mutant form results in increased susceptibility to Dietary Fats] which results in increased lipid droplet formation]], in Liver (PMID 32853627)
- T0901317 promotes the reaction [[APOE gene mutant form results in increased susceptibility to Dietary Fats] which results in increased lipid droplet formation], in Liver (PMID 32853627)
- T0901317 affects negative regulation of intestinal cholesterol absorption, in Intestines (PMID 23146569)
- [T0901317 co-treated with Resveratrol] affects positive regulation of cAMP-dependent protein kinase activity, in Liver (PMID 23591747)
- 3-aminobenzamide promotes the reaction [T0901317 results in increased positive regulation of cholesterol efflux], in RAW 264.7 Cells (PMID 27026705)
- T0901317 results in increased positive regulation of cholesterol efflux, in RAW 264.7 Cells (PMID 27026705)
- T0901317 inhibits the reaction [[APOE gene mutant form results in increased susceptibility to Dietary Fats] which results in increased positive regulation of collagen fibril organization], in Sinus of Valsalva, Tunica Intima (PMID 32853627)
- T0901317 inhibits the reaction [[APOE gene mutant form results in increased susceptibility to Dietary Fats] which results in increased positive regulation of lipid localization], in Sinus of Valsalva, Tunica Intima (PMID 32853627)
- T0901317 promotes the reaction [24-diamino-5-phenylthiazole inhibits the reaction [[APOE gene mutant form results in increased susceptibility to Dietary Fats] which results in increased positive regulation of lipid localization]], in Sinus of Valsalva, Tunica Intima (PMID 32853627)
- T0901317 inhibits the reaction [[APOE gene mutant form results in increased susceptibility to Dietary Fats] which results in increased positive regulation of necrotic cell death], in Sinus of Valsalva, Tunica Intima (PMID 32853627)
- [24-diamino-5-phenylthiazole results in increased positive regulation of response to drug] which results in increased susceptibility to T0901317, in Aorta (PMID 32853627)
- T0901317 results in increased positive regulation of response to drug, in Aorta (PMID 32853627)
- [T0901317 results in increased positive regulation of response to drug] which results in increased susceptibility to 24-diamino-5-phenylthiazole, in Aorta (PMID 32853627)
- T0901317 results in increased positive regulation of reverse cholesterol transport, in Sinus of Valsalva (PMID 32853627)
- Resveratrol inhibits the reaction [T0901317 affects regulation of cholesterol metabolic process], in Blood (PMID 23591747)
- T0901317 affects regulation of cholesterol metabolic process, in Blood (PMID 23591747)
- Resveratrol inhibits the reaction [T0901317 affects regulation of glucose metabolic process], in Blood (PMID 23591747)
- T0901317 affects regulation of glucose metabolic process, in Blood (PMID 23591747)
- 24-diamino-5-phenylthiazole promotes the reaction [T0901317 inhibits the reaction [[APOE gene mutant form results in increased susceptibility to Dietary Fats] which results in increased regulation of macrophage differentiation]], in Sinus of Valsalva (PMID 32853627)
- T0901317 inhibits the reaction [[APOE gene mutant form results in increased susceptibility to Dietary Fats] which affects regulation of macrophage differentiation], in Sinus of Valsalva (PMID 32853627)
- T0901317 inhibits the reaction [[[APOE gene mutant form results in increased susceptibility to Dietary Fats] which affects regulation of macrophage differentiation] which results in increased expression of CD86 protein], in Sinus of Valsalva (PMID 32853627)
- T0901317 promotes the reaction [24-diamino-5-phenylthiazole inhibits the reaction [[[APOE gene mutant form results in increased susceptibility to Dietary Fats] which results in increased regulation of macrophage differentiation] which results in increased expression of CD86 protein]], in Sinus of Valsalva (PMID 32853627)
- T0901317 affects regulation of reverse cholesterol transport, in Feces (PMID 23146569)
- Resveratrol inhibits the reaction [T0901317 affects regulation of triglyceride metabolic process], in Blood (PMID 23591747)
- T0901317 affects regulation of triglyceride metabolic process, in Blood (PMID 23591747)
- T0901317 inhibits the reaction [Paraquat results in decreased superoxide dismutase activity], in Lung (PMID 28480221)
- NR1H2 gene mutant form inhibits the reaction [T0901317 results in increased triglyceride biosynthetic process], in Liver (PMID 23063693)
- NR1H3 gene mutant form inhibits the reaction [T0901317 results in increased triglyceride biosynthetic process], in Liver (PMID 23063693)
- PPARA gene mutant form promotes the reaction [T0901317 results in increased triglyceride biosynthetic process], in Liver (PMID 23063693)
- T0901317 promotes the reaction [PPARA gene mutant form results in increased triglyceride biosynthetic process], in Liver (PMID 23063693)
- T0901317 results in increased triglyceride biosynthetic process, in Liver (PMID 23063693)
